Reaction: Avermectin A2a monosaccharide + dTDP-L-oleandrose <=> Avermectin A2a + dTDP
KEGG reaction R06487

## Equation
Avermectin A2a monosaccharide + dTDP-L-oleandrose <=> Avermectin A2a + dTDP

## Compounds
dTDP (C00363, C10H16N2O11P2)
dTDP-L-oleandrose (C11921, C17H28N2O14P2)
Avermectin A2a monosaccharide (C11974, C42H64O12)
Avermectin A2a (C11976, C49H76O15)

## Substrate-product pairs
dTDP / dTDP-L-oleandrose (RC00005)
Avermectin A2a monosaccharide / Avermectin A2a (RC00049)

## Pathways
Biosynthesis of 12-, 14- and 16-membered macrolides (map00522)

## Enzymes
(EC 2.4.1.-)

## Orthologs
dTDP-L-oleandrosyltransferase (aveBI, K14375)

## Comment
glycosyl transferase,AveB1
